EEF1D (eukaryotic translation elongation factor 1 delta (guanine nucleotide exchange protein))
Signalling relations curated in SPIKE. Organism: Homo sapiens.

Member of: eEF1B complex (complex); GEFs (family)
Upstream: ATM regulates (effect not stated) EEF1D by phosphorylation. Homolog of Mice gene Eef1d ID 66656 [Matsuoka 2007, PMID 17525332]
Interacts with: RIPK3 (Y2H) [PMID 14743216, 17145710]; ASCC2 (IP) [PMID 16169070]; HLA-B (Y2H) [PMID 17145710, 17353931]; VARS1 (IP) [PMID 16189514]; BCAR3 (Y2H) [PMID 17145710, 17353931]; TRAF6 (Y2H) [PMID 17145710, 17353931]; CDK1 (IP) [PMID 16189514]; MPRIP [PMID 14743216]; IKBKE (Y2H) [PMID 17145710, 17353931]; ELF3 (Y2H) [PMID 17145710, 17353931]; EEF1G (IP) [PMID 16169070, 16189514]; EEF1D (Y2H) [PMID 16169070]; EEF1D (Y2H) [PMID 16169070]; CRMP1 (IP) [PMID 16169070]; TRIM21 (Y2H) [PMID 11461834]; EIF1B (Y2H) [PMID 17145710]; MCC (Y2H) [PMID 17145710]; EEF1A2 (Y2H) [PMID 17145710, 17353931]; CD48 (IP) [PMID 16169070]; PRKAB1 (Y2H) [PMID 17145710, 17353931]; FRA10AC1 (IP) [PMID 16169070]; FTSJ1 (Y2H) [PMID 17145710, 17353931]; VHL (Y2H) [PMID 17145710]; EIF6 (Y2H) [PMID 17145710, 17353931]